Pathway: LPS lipid A biosynthesis
Organism: Haemophilus influenzae (strain PittEE)

Class: Bacterial outer membrane biogenesis

Member: Bifunctional protein GlmU, gene glmU (CGSHiEE_09010), UniProt A5UE94, EC 2.7.7.23, 2.3.1.157
  alpha-D-glucosamine 1-phosphate + acetyl-CoA = N-acetyl-alpha-D-glucosamine 1-phosphate + CoA + H(+) [RHEA:13725]
  N-acetyl-alpha-D-glucosamine 1-phosphate + UTP + H(+) = UDP-N-acetyl-alpha-D-glucosamine + diphosphate [RHEA:13509]
  Cofactors: Mg(2+)
  Location: Cytoplasm
  Function: Catalyzes the last two sequential reactions in the de novo biosynthetic pathway for UDP-N-acetylglucosamine (UDP-GlcNAc). The C-terminal domain catalyzes the transfer of acetyl group from acetyl coenzyme A to glucosamine-1-phosphate (GlcN-1-P) to produce N-acetylglucosamine-1-phosphate (GlcNAc-1-P), which is converted into UDP-GlcNAc by the transfer of uridine 5-monophosphate (from uridine 5-triphosphate), a reaction catalyzed by the N-terminal domain.
  Evidence for the pathway: by sequence model
Member: Lipid-A-disaccharide synthase, gene lpxB (CGSHiEE_06780), UniProt A5UD44, EC 2.4.1.182
  a lipid X + a UDP-2-N,3-O-bis[(3R)-3-hydroxyacyl]-alpha-D-glucosamine = a lipid A disaccharide + UDP + H(+) [RHEA:67828]
  Function: Condensation of UDP-2,3-diacylglucosamine and 2,3-diacylglucosamine-1-phosphate to form lipid A disaccharide, a precursor of lipid A, a phosphorylated glycolipid that anchors the lipopolysaccharide to the outer membrane of the cell.
  Evidence for the pathway: by sequence model
